S-(Hydroxymethyl)mycothiol (cpd19501) in ModelSEED biochemistry

formula C18H32N2O13S, charge 0, mass 516.0; SMILES CC(=O)N[C@@H](CSCO)C(=O)N[C@H]1[C@@H](O[C@@H]2[C@H](O)[C@H](O)[C@@H](O)[C@H](O)[C@H]2O)O[C@H](CO)[C@@H](O)[C@@H]1O; InChIKey QHDGYCVBKYWETJ-QFVXKRNMSA-N

Synonyms: (1S,2R,3R,4S,5S,6R)-2,3,4,5,6-pentahydroxycyclohexyl 2-{[N-acetyl-S-(hydroxymethyl)-L-cysteinyl]amino}-2-deoxy-alpha-D-glucopyranoside; 1-O-(2-{[N-acetyl-S-(hydroxymethyl)-L-cysteinyl]amino}-2-deoxy-alpha-D-glucopyranosyl)-1D-myo-inositol; S-hydroxymethylmycothiol

KEGG C18235; MetaCyc S-HYDROXYMETHYLMYCOTHIOL; ChEBI 61586

Formed in:
- Formaldehyde + Mycothiol => S-(Hydroxymethyl)mycothiol (rxn24178)
Consumed in:
- NAD + S-(Hydroxymethyl)mycothiol <=> NADH + H+ + S-Formylmycothiol (rxn15991, EC 1.1.1.306)
- H2O + NAD + S-(Hydroxymethyl)mycothiol <=> NADH + Formate + 2 H+ + Mycothiol (rxn40140)